# tRNA(Glu)
KEGG compound C01641

Reactions
  L-Glutamyl-tRNA(Glu) + NADPH + H+ <=> (S)-4-Amino-5-oxopentanoate + tRNA(Glu) + NADP+ (R04109, EC 1.2.1.70)
  tRNA(Glu) + L-Glutamate + ATP <=> L-Glutamyl-tRNA(Glu) + Diphosphate + AMP (R05578, EC 6.1.1.17, 6.1.1.24)

Comment
  Generic compound in reaction hierarchy

Cross-references
  PubChem: 4790
  ChEBI: 29175
